Phosphatidylethanolamine biosynthesis in Escherichia coli (strain K12 / MC4100 / BW2952)

Class: Phospholipid metabolism

Sub-pathway: phosphatidylethanolamine from CDP-diacylglycerol
Step 2 of 2: Phosphatidylserine decarboxylase proenzyme, gene psd (BWG_3875), UniProt C5A1F4, EC 4.1.1.65
  a 1,2-diacyl-sn-glycero-3-phospho-L-serine + H(+) = a 1,2-diacyl-sn-glycero-3-phosphoethanolamine + CO2 [RHEA:20828]
  Cofactors: pyruvate
  Location: Cell membrane; Peripheral membrane protein
  Function: Catalyzes the formation of phosphatidylethanolamine (PtdEtn) from phosphatidylserine (PtdSer).
  Evidence for the pathway: by sequence model
